HMGB1 (high mobility group box 1) (part 2 of 2)
Homo sapiens, CollecTRI2

Regulator class: transcription cofactor
Content: signed links from curated resources and from text mining of abstracts (ExTRI2); counts in brackets are statements of an increase or a decrease

Activated targets, continued:
- SMAD7: ExTRI2 (2 up, 0 down); PMID 23355476
- SMPD3: ExTRI2; PMID 27243975
- SNAI1: ExTRI2 (7 up, 1 down); PMID 32306523, 10373911, 25805932, 26952810, 29089150, 34139308, 28285361, 30832473 and 1 more
- SOD2: ExTRI2; PMID 18675899
- SOX2: ExTRI2; PMID 30456802
- SOX9: ExTRI2 (3 up, 0 down); PMID 36204267, 28024939
- SPOCK1: ExTRI2; PMID 29315764
- SPP1: ExTRI2 (4 up, 0 down); PMID 34803747
- SRC: ExTRI2 (2 up, 0 down); PMID 21520052, 30988279
- SREBF1: ExTRI2 (4 up, 0 down); PMID 23407880, 23662395
- STAT3: ExTRI2 (9 up, 3 down); PMID 27560926, 26327693, 33029541, 30333283, 30047999, 38098470, 36377217, 30894054 and 4 more
- SYK: ExTRI2 (2 up, 0 down); PMID 29078091, 25896065
- SYN1 (synapsin I): ExTRI2; PMID 32116254
- SYT1: ExTRI2 (4 up, 0 down); PMID 28627626, 23591781, 36708885, 34102644
- TERT: ExTRI2; PMID 22544226
- TFAM: ExTRI2; PMID 32103987
- TFRC: ExTRI2 (2 up, 0 down); PMID 31105999
- TGFB1 (transforming growth factor beta 1): ExTRI2 (26 up, 3 down); PMID 25924590, 28096525, 29212801, 29670673, 25152078, 26126535, 23696858, 31874164 and 13 more
- TGFB2: ExTRI2; PMID 28970183
- TH: ExTRI2 (6 up, 2 down); PMID 31043679, 28887039, 24733965, 19998492
- TICAM1: ExTRI2; PMID 28867282
- TIMELESS: ExTRI2 (3 up, 0 down); PMID 38211843
- TIMP1: ExTRI2 (2 up, 0 down); PMID 29849053, 37195554
- TLR2: ExTRI2 (23 up, 1 down); PMID 32544092, 33871050, 28382970, 22809173, 28293399, 34630581, 27040385, 26181630 and 13 more
- TLR4: ExTRI2 (115 up, 5 down); PMID 28347236, 32544092, 26040987, 26741694, 33247463, 37554278, 24302816, 21967802 and 105 more
- TLR5: ExTRI2; PMID 27760316
- TLR6: ExTRI2 (3 up, 0 down); PMID 32544092
- TLR9 (toll like receptor 9): ExTRI2 (9 up, 0 down); PMID 31790283, 28754974, 25681553, 29571731, 24267232, 25392997
- TNF: ExTRI2, GOA, CytReg (164 up, 9 down); PMID 19158276, 18218727, 27363991, 35059969, 17172981, 18000511, 14609567, 18328501 and 134 more
- TNFAIP6: ExTRI2; PMID 34627452
- TNFSF10 (TNF superfamily member 10): ExTRI2 (2 up, 0 down); PMID 26871575, 4220873
- TNFSF11: ExTRI2 (8 up, 0 down); PMID 17948903, 20803525, 33247463, 30786022, 20848944, 31106449
- TNFSF13B: ExTRI2 (3 up, 0 down); PMID 28485798
- TNK1: ExTRI2; PMID 30988279
- TOP2A: ExTRI2 (3 up, 0 down); PMID 19223331
- TRAF6: ExTRI2; PMID 33744886, 36028828
- TREM1: ExTRI2 (2 up, 0 down); PMID 33045564, 26393575, 38203798
- TREM2: ExTRI2; PMID 35348636, 28547529
- TRIM63: ExTRI2; PMID 34867338
- TRPV1 (transient receptor potential cation channel subfamily V member 1): ExTRI2; PMID 33125145
- TRPV4: ExTRI2; PMID 27913210
- TSLP: ExTRI2 (5 up, 0 down); PMID 27826297, 25862459, 28329851, 29116372
- TWIST1: ExTRI2; PMID 26952810
- UBTF: ExTRI2; PMID 34572914
- ULBP1: ExTRI2; PMID 21555390
- UVRAG: ExTRI2; PMID 21944254
- VCAM1: ExTRI2 (11 up, 0 down); PMID 12604365, 32944170, 27077599, 26482025, 23403989, 12974876, 23564080, 35697993 and 3 more
- VEGFA: ExTRI2 (42 up, 1 down); PMID 28970183, 29690740, 32063860, 29083089, 36052438, 26770371, 25545169, 18949384 and 30 more
- VEGFC: ExTRI2 (7 up, 0 down); PMID 26001393, 23158987, 22544356, 22038506, 25805932, 25150308
- VIM: ExTRI2 (3 up, 1 down); PMID 25805932, 26847839, 28285361, 37195554, 29899164
- VIPR1: ExTRI2; PMID 29065965
- VWF: ExTRI2 (8 up, 0 down); PMID 27480067, 29930000
- XRCC6: ExTRI2; PMID 34635772
- YAP1: ExTRI2 (5 up, 0 down); PMID 29149457, 35344292, 30456802

Repressed targets (127):
- ABCA1 (ATP binding cassette subfamily A member 1): ExTRI2 (0 up, 4 down); PMID 30881312
- ABCA13 (ATP binding cassette subfamily A member 13): ExTRI2; PMID 30371306
- ACAN (aggrecan): ExTRI2; PMID 32817921
- ACE (angiotensin I converting enzyme): ExTRI2; PMID 10764654
- ACKR3 (atypical chemokine receptor 3): ExTRI2; PMID 31505255
- ADAMTS4 (ADAM metallopeptidase with thrombospondin type 1 motif 4): ExTRI2; PMID 27771306
- ADAMTS5 (ADAM metallopeptidase with thrombospondin type 1 motif 5): ExTRI2 (1 up, 1 down); PMID 27771306, 35726537
- AQP5 (aquaporin 5): ExTRI2 (0 up, 2 down); PMID 31935120
- BAK1 (BCL2 antagonist/killer 1): ExTRI2; PMID 16860383
- BAX (BCL2 associated X, apoptosis regulator): ExTRI2 (3 up, 12 down); PMID 11748232, 30337736, 25561763, 22331597, 29348880, 26040987, 34440779, 24412753 and 8 more
- BDNF (brain derived neurotrophic factor): ExTRI2 (2 up, 4 down); PMID 23766563, 30210286, 36566881, 35605331
- BMPR2 (bone morphogenetic protein receptor type 2): ExTRI2 (1 up, 2 down); PMID 33948998, 31597444
- CANX (calnexin): ExTRI2; PMID 18701708
- CASP9 (caspase 9): ExTRI2 (2 up, 2 down); PMID 27725858, 16118352, 30569171, 33762183
- CCNA2 (cyclin A2): ExTRI2; PMID 18031610, 30721587
- CCNL2 (cyclin L2): ExTRI2 (1 up, 1 down); PMID 33391448, 34294368
- CCR2 (C-C motif chemokine receptor 2): ExTRI2 (0 up, 2 down); PMID 31115587
- CD4 (CD4 molecule): ExTRI2; PMID 32130404
- CDH1 (cadherin 1): ExTRI2 (0 up, 7 down); PMID 28285361, 25805932, 21099216, 26847839, 27106169, 29089150, 30832473, 29899164
- CDH5 (cadherin 5): ExTRI2 (4 up, 5 down); PMID 25979658, 31441407, 31040263, 29719300, 37832655
- CDKN1A (cyclin dependent kinase inhibitor 1A): ExTRI2 (5 up, 10 down); PMID 26499944, 31284735, 29348880, 29421308, 37956480, 25051367, 21069420, 11748232
- CDKN2A (cyclin dependent kinase inhibitor 2A): ExTRI2 (1 up, 3 down); PMID 22275109, 36260180, 30569171
- CHAT (choline O-acetyltransferase): ExTRI2 (1 up, 2 down); PMID 37402853, 33716687, 36072299
- CLDN1 (claudin 1): ExTRI2 (0 up, 2 down); PMID 27035254, 29798353
- CLDN2 (claudin 2): ExTRI2 (1 up, 4 down); PMID 32857676, 32423802, 31139836
- CLDN4 (claudin 4): ExTRI2; PMID 32857676
- CLDN5 (claudin 5): ExTRI2 (0 up, 2 down); PMID 35697993
- CLEC7A (C-type lectin domain containing 7A): ExTRI2 (1 up, 1 down); PMID 29078091
- CREB1 (cAMP responsive element binding protein 1): ExTRI2 (0 up, 2 down); PMID 25277185
- CTLA4 (cytotoxic T-lymphocyte associated protein 4): ExTRI2 (0 up, 2 down); PMID 21087077
- CTNND1 (catenin delta 1): ExTRI2 (0 up, 2 down); PMID 28818340
- DLG4 (discs large MAGUK scaffold protein 4): ExTRI2 (0 up, 2 down); PMID 34385058, 35605331
- DLX2 (distal-less homeobox 2): ExTRI2; PMID 35414033
- EHMT2 (euchromatic histone lysine methyltransferase 2): ExTRI2; PMID 36072299
- FLG (filaggrin): ExTRI2; PMID 27868148
- FOXP1 (forkhead box P1): ExTRI2; PMID 34816539
- FOXP3 (forkhead box P3): ExTRI2 (1 up, 5 down); PMID 21087077, 20943459, 24383926, 27564970
- GAD1 (glutamate decarboxylase 1): ExTRI2; PMID 28222432
- GBA1 (glucosylceramidase beta 1): ExTRI2; PMID 31949736
- GCLC (glutamate-cysteine ligase catalytic subunit): ExTRI2; PMID 33565572
- GCLM (glutamate-cysteine ligase modifier subunit): ExTRI2; PMID 33565572
- GLO1 (glyoxalase I): ExTRI2; PMID 24733965
- GLUL (glutamate-ammonia ligase): ExTRI2 (1 up, 1 down); PMID 34916485, 24733965
- GPX1 (glutathione peroxidase 1): ExTRI2; PMID 27404728
- GPX4 (glutathione peroxidase 4): ExTRI2 (0 up, 3 down); PMID 33565572, 32514250, 27404728
- GRIN1 (glutamate ionotropic receptor NMDA type subunit 1): ExTRI2 (2 up, 1 down); PMID 22952988, 24094148, 34666797
- HDAC3 (histone deacetylase 3): ExTRI2 (0 up, 2 down); PMID 29736733
- HGF (hepatocyte growth factor): ExTRI2 (1 up, 1 down); PMID 36052438, 38098470
- HIPK2 (homeodomain interacting protein kinase 2): ExTRI2; PMID 37268944
- HMOX1 (heme oxygenase 1): ExTRI2 (4 up, 5 down); PMID 33565572, 37169561, 29259392, 34896108, 28464519, 27294203, 32553625
- HOXA9 (homeobox A9): ExTRI2 (1 up, 1 down); PMID 23403989, 26255015
- ID1 (inhibitor of DNA binding 1): ExTRI2 (0 up, 3 down); PMID 33948998, 30610955
- IGF1 (insulin like growth factor 1): ExTRI2 (1 up, 1 down); PMID 36052438, 38098470
- IL12B (interleukin 12B): ExTRI2 (2 up, 1 down); PMID 17142771, 17548579, 27035642
- IL22 (interleukin 22): ExTRI2; PMID 28837629
- IL24 (interleukin 24): ExTRI2 (0 up, 3 down); PMID 33443188
- IRS1 (insulin receptor substrate 1): ExTRI2; PMID 32469087
- KCND2 (potassium voltage-gated channel subfamily D member 2): ExTRI2 (0 up, 3 down); PMID 20483361
- KCND3 (potassium voltage-gated channel subfamily D member 3): ExTRI2 (0 up, 2 down); PMID 20483361
- KCNE2 (potassium voltage-gated channel subfamily E regulatory subunit 2): ExTRI2; PMID 20483361
- KL (klotho): ExTRI2 (0 up, 4 down); PMID 27779100
- KRAS (KRas proto-oncogene, GTPase): ExTRI2 (1 up, 1 down); PMID 30079419, 37897365
- LAIR1 (leukocyte associated immunoglobulin like receptor 1): ExTRI2; PMID 37292843
- LAMC1 (laminin subunit gamma 1): ExTRI2; PMID 32673514
- LSR (lipolysis stimulated lipoprotein receptor): ExTRI2 (0 up, 7 down); PMID 32423802, 32857676, 34445093, 33660567
- LYZ (lysozyme): ExTRI2; PMID 23303669
- MARVELD2 (MARVEL domain containing 2): ExTRI2 (0 up, 3 down); PMID 32857676, 33660567
- MERTK (MER proto-oncogene, tyrosine kinase): ExTRI2; PMID 36736232
- MET (MET proto-oncogene, receptor tyrosine kinase): ExTRI2 (0 up, 2 down); PMID 24567328
- MFN2 (mitofusin 2): ExTRI2 (1 up, 2 down); PMID 35244775, 24662494, 23697559
- MIR107 (microRNA 107): ExTRI2 (0 up, 3 down); PMID 31146014, 30704538
- MIR1265 (microRNA 1265): ExTRI2; PMID 31204352
- MMP1 (matrix metallopeptidase 1): ExTRI2 (2 up, 2 down); PMID 30273982, 27771306, 29849053
- MRC1 (mannose receptor C-type 1): ExTRI2 (1 up, 1 down); PMID 36801636, 15210788
- MTOR (mechanistic target of rapamycin kinase): ExTRI2 (4 up, 6 down); PMID 27897164, 32636835, 34164408, 35066094, 24197136, 26847839, 28427045, 29551576
- NAMPT (nicotinamide phosphoribosyltransferase): ExTRI2; PMID 32973755
- NFKB1 (nuclear factor kappa B subunit 1): ExTRI2; PMID 38105539
- NGFR (nerve growth factor receptor): ExTRI2; PMID 33716687
- NOS3 (nitric oxide synthase 3): ExTRI2 (1 up, 2 down); PMID 31461437, 34543127, 31277498
- NQO1 (NAD(P)H quinone dehydrogenase 1): ExTRI2; PMID 33565572
- NR1H3 (nuclear receptor subfamily 1 group H member 3): ExTRI2 (0 up, 6 down); PMID 30881312, 35333579, 30371306
- NTRK1 (neurotrophic receptor tyrosine kinase 1): ExTRI2; PMID 33716687
- NUP62 (nucleoporin 62): ExTRI2 (3 up, 4 down); PMID 30338917, 30506984, 31037147, 33815277, 32469087, 31870503
- OCLN (occludin): ExTRI2 (0 up, 8 down); PMID 27035254, 31139836, 29798353, 23261684, 31484595, 30053408
- PAX7 (paired box 7): ExTRI2 (0 up, 6 down); PMID 37963838, 22328527
- PECAM1 (platelet and endothelial cell adhesion molecule 1): ExTRI2 (3 up, 2 down); PMID 29690740, 28818340
- PGF (placental growth factor): ExTRI2 (1 up, 1 down); PMID 18328501, 34126415
- PKM (pyruvate kinase M1/2): ExTRI2; PMID 35887213
- PPARA (peroxisome proliferator activated receptor alpha): ExTRI2; PMID 24928512
- PPARG (peroxisome proliferator activated receptor gamma): ExTRI2 (0 up, 5 down); PMID 30881312, 35333579, 31839751
- PRKAA2 (protein kinase AMP-activated catalytic subunit alpha 2): ExTRI2 (1 up, 2 down); PMID 32423802, 33635525
- PTBP1 (polypyrimidine tract binding protein 1): ExTRI2; PMID 33629304
- PTEN (phosphatase and tensin homolog): ExTRI2 (1 up, 1 down); PMID 27602152, 31247032, 26106610, 30721587
- PTK2 (protein tyrosine kinase 2): ExTRI2 (4 up, 2 down); PMID 37554278, 27769864, 33091813, 32360192
- RAB26 (RAB26, member RAS oncogene family): ExTRI2; PMID 38169213
- RAB43 (RAB43, member RAS oncogene family): ExTRI2; PMID 35392093
- RECK (reversion inducing cysteine rich protein with kazal motifs): ExTRI2 (1 up, 1 down); PMID 25720799
- SASH1 (SAM and SH3 domain containing 1): ExTRI2 (1 up, 3 down); PMID 31421824, 31138780, 37794134
- SCARB1 (scavenger receptor class B member 1): ExTRI2 (2 up, 1 down); PMID 33054399, 31909358
- SELL (selectin L): ExTRI2; PMID 25164013
- SEMA3A (semaphorin 3A): ExTRI2; PMID 24213571
- SIRT1 (sirtuin 1): ExTRI2 (3 up, 5 down); PMID 32103987, 25126750, 36736232, 30058682, 26525891, 25004063, 26628989
- SIRT6 (sirtuin 6): ExTRI2; PMID 23899523, 28685526
- SLC1A3 (solute carrier family 1 member 3): ExTRI2; PMID 33287126
- SLC5A5 (solute carrier family 5 member 5): ExTRI2 (1 up, 3 down); PMID 31331356
- SLC9A1 (solute carrier family 9 member A1): ExTRI2 (3 up, 1 down); PMID 36815608, 27358052
- SLTM (SAFB like transcription modulator): ExTRI2 (0 up, 2 down); PMID 24567328
- SMAD2 (SMAD family member 2): ExTRI2; PMID 23355476
- SNCA (synuclein alpha): ExTRI2 (1 up, 2 down); PMID 35316522, 26822891
- SP7 (Sp7 transcription factor): ExTRI2; PMID 35414033
- SYP (synaptophysin): ExTRI2 (1 up, 4 down); PMID 32116254, 24733965, 23766563, 34385058, 35605331
- SYVN1 (synoviolin 1): ExTRI2; PMID 34820329
- TBP (TATA-box binding protein): ExTRI2; PMID 25549101
- TBX21 (T-box transcription factor 21): ExTRI2; PMID 26520896, 26623095
- TGFBI (transforming growth factor beta induced): ExTRI2 (1 up, 1 down); PMID 33128580
- THBD (thrombomodulin): ExTRI2 (1 up, 1 down); PMID 24368584, 27077599
- TIMP2 (TIMP metallopeptidase inhibitor 2): ExTRI2 (1 up, 2 down); PMID 24200063, 25867768
- TIMP3 (TIMP metallopeptidase inhibitor 3): ExTRI2 (2 up, 3 down); PMID 21731608, 25720799
- TJP1 (tight junction protein 1): ExTRI2 (0 up, 5 down); PMID 37075875, 31040263, 29719300, 29798353, 27689324
- TNFRSF11B (TNF receptor superfamily member 11b): ExTRI2 (1 up, 1 down); PMID 30786022, 20848944
- TNNI3 (troponin I3, cardiac type): ExTRI2; PMID 26648172
- TNNT2 (troponin T2, cardiac type): ExTRI2; PMID 24810904, 18951515
- TP53 (tumor protein p53): ExTRI2 (8 up, 4 down); PMID 28428710, 29348880, 12799451, 24412753, 11748232, 28337869, 14581561, 29319823 and 1 more
- TRIM5 (tripartite motif containing 5): ExTRI2; PMID 33558529
- UTRN (utrophin): ExTRI2; PMID 35244775
- VEGFD (vascular endothelial growth factor D): ExTRI2; PMID 31266378
- WASL (WASP like actin nucleation promoting factor): ExTRI2; PMID 25277185

Targets with no sign in the literature, given a positive sign by the database's default rules (36):
- AMPD2 (adenosine monophosphate deaminase 2): ExTRI2; PMID 27323150
- APP (amyloid beta precursor protein): ExTRI2; PMID 33946401
- BGN (biglycan): ExTRI2; PMID 35273678
- CACYBP (calcyclin binding protein): ExTRI2; PMID 9572262
- CCL13 (C-C motif chemokine ligand 13): ExTRI2; PMID 27314424
- CCNB1 (cyclin B1): ExTRI2; PMID 36335371
- CD14 (CD14 molecule): ExTRI2; PMID 27357188
- CDK1 (cyclin dependent kinase 1): ExTRI2; PMID 36335371
- CENPU (centromere protein U): ExTRI2; PMID 28677729
- CFTR (CF transmembrane conductance regulator): ExTRI2; PMID 27434588
- DMP1 (dentin matrix acidic phosphoprotein 1): ExTRI2; PMID 23600680
- FBXW7 (F-box and WD repeat domain containing 7): ExTRI2; PMID 35273678
- GK (glycerol kinase): ExTRI2; PMID 33101708
- GRIN2B (glutamate ionotropic receptor NMDA type subunit 2B): ExTRI2; PMID 24094148
- GSTO1 (glutathione S-transferase omega 1): ExTRI2; PMID 24690901
- HSPA5 (heat shock protein family A (Hsp70) member 5): ExTRI2; PMID 25549101
- HSPB2 (heat shock protein family B (small) member 2): ExTRI2; PMID 26124331
- IFNAR1 (interferon alpha and beta receptor subunit 1): ExTRI2; PMID 19501422
- IL33R (interleukin 33 receptor): ExTRI2; PMID 24586382
- IRF5 (interferon regulatory factor 5): ExTRI2; PMID 31570601
- KHDRBS1 (KH RNA binding domain containing, signal transduction associated 1): ExTRI2; PMID 32525084
- LINC00320 (long independently transcribed non-coding RNA 320): ExTRI2; PMID 30503496
- MIR34C (microRNA 34c): ExTRI2; PMID 22745684
- MSI2 (musashi RNA binding protein 2): ExTRI2; PMID 33623142
- NFKBIA (NFKB inhibitor alpha): ExTRI2; PMID 33535837, 31816325
- PABPC1P10 (poly(A) binding protein cytoplasmic 1 pseudogene 10): ExTRI2; PMID 28986506
- RIPK3 (receptor interacting serine/threonine kinase 3): ExTRI2; PMID 32855420
- RUNX2 (RUNX family transcription factor 2): ExTRI2; PMID 31922219
- RUNX3 (RUNX family transcription factor 3): ExTRI2; PMID 26520896
- RYR2 (ryanodine receptor 2): ExTRI2; PMID 24937603
- TERF2 (telomeric repeat binding factor 2): ExTRI2; PMID 25501936
- TJP2 (tight junction protein 2): ExTRI2; PMID 27689324
- TLR7 (toll like receptor 7): ExTRI2; PMID 28118842
- TMPRSS2 (transmembrane serine protease 2): ExTRI2; PMID 36129149
- TNFRSF8 (TNF receptor superfamily member 8): ExTRI2; PMID 9880760
- UCP3 (uncoupling protein 3): ExTRI2; PMID 33101708
